MNXR166171: ferredoxin--nitrate reductase

Reaction: nitrite + 2 oxidized [2Fe-2S]-[ferredoxin] + H2O = 2 reduced [2Fe-2S]-[ferredoxin] + nitrate
Not balanced or not checked.
EC numbers: 1.7.7.2 (ferredoxin--nitrate reductase)

The same reaction in each source database:
- Rhea 21828: nitrite + 2 oxidized [2Fe-2S]-[ferredoxin] + H2O = nitrate + 2 reduced [2Fe-2S]-[ferredoxin] + 2 H(+)
